Curated chemical-gene interactions, Comparative Toxicogenomics Database
Organism: Mus musculus

Interactions in context:
- the compound inhibits the reaction [[Ascorbic Acid co-treated with beta-glycerophosphoric acid co-treated with Dexamethasone co-treated with INS protein] results in increased expression of BGLAP mRNA] (PMID 32473317)
- the compound promotes the reaction [[Ascorbic Acid co-treated with beta-glycerophosphoric acid co-treated with Dexamethasone co-treated with INS protein] results in increased expression of FABP4 mRNA] (PMID 32473317)
- the compound inhibits the reaction [[Ascorbic Acid co-treated with beta-glycerophosphoric acid co-treated with Dexamethasone co-treated with INS protein] results in increased expression of SP7 mRNA] (PMID 32473317)
- the compound promotes the reaction [[Ascorbic Acid co-treated with beta-glycerophosphoric acid co-treated with Dexamethasone co-treated with INS protein] results in increased expression of PLIN1 mRNA] (PMID 32473317)
- the compound promotes the reaction [lipopolysaccharide, Escherichia coli O111 B4 results in increased secretion of TNF protein] (PMID 33929904)

Effects on cell and tissue processes:
- the compound results in decreased cellular metabolic process, in RAW 264.7 Cells (PMID 33929904)
- the compound promotes the reaction [[Ascorbic Acid co-treated with beta-glycerophosphoric acid co-treated with Dexamethasone co-treated with INS protein] results in increased fat cell differentiation], in Bone Marrow, Stromal Cells, Cells, Cultured (PMID 32473317)
- the compound promotes the reaction [[Dexamethasone co-treated with 1-Methyl-3-isobutylxanthine co-treated with INS protein] results in increased fat cell differentiation], in Skull, Bone Marrow, Stromal Cells, Cell Line (PMID 32473317)
- the compound results in decreased retinoic acid receptor signaling pathway, in Embryo, Mammalian, Mesoderm, Multipotent Stem Cells (PMID 31652400)
- the compound results in decreased smoothened signaling pathway, in 3T3 Cells (PMID 31652400)

Compound: triphenyltin hydroxide (MeSH C007567)
